Research progress on RNA−binding proteins in breast cancer
Research progress on RNA−binding proteins in breast cancer. Ying Chen, et al. Front Oncol. 2022;12:974523. PMC9433872, F6

The regulatory mechanism of LIN28 in breast cancer. LIN28 can block the production of let-7 miRNA and disinhibit the target genes of let-7 miRNA (RAS, MYC and HMGA2), thus promoting the migration of breast cancer cells. Inhibition of CAIX will affect let-7/LIN28 axis and related metabolic pathways. CREB1 binds to the promoter of LIN28, activates LIN28/miR-638/VASP pathway, and promotes the proliferation and migration of breast cancer cells. LIN28 can recruit MSI2, directly induce the mRNA decay of upstream kinase of YAP1, and negatively regulate Hippo pathway, leading to the activation of YAP1, thus enhancing CSC like characteristics, tumorigenesis and metastasis in TNBC cells. Arrows indicate activation and blunted lines indicate inhibition.

Candidate Homo sapiens genes, from OCR of the figure and alias matching: CREB1, MSI2, MST1, LATS1, MIR638, MYC, HMGA2, VASP
